Protein: SQLE (squalene epoxidase)
Species: Homo sapiens
Database: PhosphoSitePlus regulatory sites
Protein type: EC 1.14.13.132; Endoplasmic reticulum; Lipid Metabolism - steroid biosynthesis; Membrane protein, integral; Membrane protein, multi-pass; Oxidoreductase
UniProt: Q14534

Modified sites with a known effect (3):
- S83 ubiquitylation: IGFFWAKsPPESENK | function: protein degradation | note: cholesterol-accelerated degradation | PMID 30940729
- S83 phosphorylation: IGFFWAKsPPESENK | function: protein degradation; molecular association, regulation; ubiquitination | process: carcinogenesis, inhibited; cell growth, inhibited; apoptosis, induced | protein binding: MARCH6 (induced) | PMID 35767703
- S87 phosphorylation: WAKSPPEsENKEQLE | function: protein degradation; molecular association, regulation; ubiquitination | process: carcinogenesis, inhibited; cell growth, inhibited; apoptosis, induced | protein binding: MARCH6 (induced) | PMID 35767703
